Intracellular NFKB pathway and influence of vitamin D (adapted from “NF-KB signaling pathway”, by Biorender
From the Sun to the Cell: Examining Obesity through the Lens of Vitamin D and Inflammation. Alina Delia Popa, et al. Metabolites. 2024 Jan;14(1). PMC10820276, F3

Intracellular NF-κB pathway and influence of vitamin D (adapted from “NF-KB signaling pathway”, by Biorender.com (2023). Retrieved from https://app.biorender.com/biorender-templates, accessed on 12 November 2023)

Candidate Homo sapiens genes, from OCR of the figure and alias matching: TLR1, TLR2, TLR3, TLR4, TLR5, TLR6, TLR7, TLR8, TLR9, TLR10, RELA, SYT1, GORASP1, WNK1, IKBKG, CHUK, IKBKB, IKBKE, TBK1, NFKB1
